Reaction: H(+) (MNXM1) + cholesterol (MNXM726122) + 2 O2 (MNXM735438) + NADPH (MNXM738702) = NADP(+) (MNXM5) + pregnenolone (MNXM735193) + 4-methylpentanal (MNXM992) + 2 H2O (WATER)
Mass and charge balanced.
Compounds:
- H(+) (MNXM1; mnx:PROTON), H, charge 1, SMILES [H+]
- cholesterol (MNXM726122; chebi:16113), C27H46O, charge 0, SMILES CC(C)CCC[C@@H](C)[C@H]1CC[C@H]2[C@@H]3CC=C4C[C@@H](O)CC[C@]4(C)[C@H]3CC[C@]12C
- O2 (MNXM735438; chebi:15379), O2, charge 0, SMILES O=O
- NADPH (MNXM738702; chebi:57783), C21H26N7O17P3, charge -4, SMILES NC(=O)C1=CN([C@@H]2O[C@H](COP(=O)([O-])OP(=O)([O-])OC[C@H]3O[C@@H](N4C=NC5=C4N=CN=C5N)[C@H](OP(=O)([O-])[O-])[C@@H]3O)[C@@H](O)[C@H]2O)C=CC1
- NADP(+) (MNXM5; chebi:58349), C21H25N7O17P3, charge -3, SMILES NC(=O)C1=CC=C[N+]([C@@H]2O[C@H](COP(=O)([O-])OP(=O)([O-])OC[C@H]3O[C@@H](N4C=NC5=C4N=CN=C5N)[C@H](OP(=O)([O-])[O-])[C@@H]3O)[C@@H](O)[C@H]2O)=C1
- pregnenolone (MNXM735193; chebi:16581), C21H32O2, charge 0, SMILES CC(=O)[C@H]1CC[C@H]2[C@@H]3CC=C4C[C@@H](O)CC[C@]4(C)[C@H]3CC[C@]12C
- 4-methylpentanal (MNXM992; chebi:17998), C6H12O, charge 0, SMILES CC(C)CCC=O
- H2O (WATER; mnx:WATER), H2O, charge 0, SMILES [H]O[H]

The same reaction in each source database:
- BiGG: 2 H2O H2O + Nicotinamide adenine dinucleotide phosphate + 4-Methylpentanal + Prgnlone c = H+ + Nicotinamide adenine dinucleotide phosphate - reduced + 2 O2 O2 + Chsterol c
- VMH: 2 O2 + h + Nicotinamide adenine dinucleotide phosphate - reduced + cholesterol => 2 Water + Nicotinamide adenine dinucleotide phosphate + 4-methylpentanal + pregnenolone

Names: Cytochrome P450 11A1, mitochondrial [Precursor]

Source identifiers: BiGG P45011A1m, VMH P45011A1m
MetaNetX MNXR102249
